# D-Galactonate
KEGG compound C00880
Also called: D-Galactonic acid

## Properties
Formula: C6H12O7
Exact mass: 196.0583
Mol weight: 196.16

## Reactions
D-Galactose + Oxygen + H2O <=> D-Galactonate + Hydrogen peroxide (R01098, EC 1.1.3.9)
D-Galactonate <=> 2-Dehydro-3-deoxy-D-galactonate + H2O (R03033, EC 4.2.1.140, 4.2.1.6)
D-Galactono-1,4-lactone + H2O <=> D-Galactonate (R03034, EC 3.1.1.25)
D-Galactono-1,5-lactone + H2O <=> D-Galactonate (R10604)

## Pathways
Galactose metabolism (map00052)
Metabolic pathways (map01100)
Microbial metabolism in diverse environments (map01120)

## Modules
Non-phosphorylative Entner-Doudoroff pathway, gluconate/galactonate => glycerate (M00309)
Galactonate degradation, De Ley-Doudoroff pathway, galactonate => glycerate-3P (M00552)
Semi-phosphorylative Entner-Doudoroff pathway, gluconate/galactonate => glycerate-3P (M00633)

## Cross-references
CAS: 576-36-3
PubChem: 4136
ChEBI: 12931 16534
PDB-CCD: J0M[PDBj]
J-GLOBAL: J82.117I
